Organism: Methanococcus maripaludis (strain C7 / ATCC BAA-1331)

Sub-pathway: IMP from hypoxanthine
Step 1 of 1: Hypoxanthine/guanine phosphoribosyltransferase, gene hpt (MmarC7_1145), UniProt A6VID5, EC 2.4.2.8
  IMP + diphosphate = hypoxanthine + 5-phospho-alpha-D-ribose 1-diphosphate [RHEA:17973]
  GMP + diphosphate = guanine + 5-phospho-alpha-D-ribose 1-diphosphate [RHEA:25424]
  Location: Cytoplasm
  Evidence for the pathway: by sequence model

Pathway: IMP biosynthesis via salvage pathway (purine metabolism) in Methanococcus maripaludis (strain C7 / ATCC BAA-1331).
